microRNA: hsa-miR-4458
Species: Homo sapiens
Database: DIANA-TarBase

Experimentally supported targets (65):
HTT, IP6K1, MMD, ZBTB37, PRDM2, KAZN, NUP58, HOMER2, SEC31A, ARID3A, HIF1AN, BACH1, ATF7IP, ABCB7, NUP205, ZNF451, NHLRC3, KPNA5, STK40, XPO5, TNFRSF11A, GINS4, ZNF432, IL15, PPARD,
CRY2, OXSR1, HELZ2, MRPS35, ZBTB5, ZBTB24, TENT2, ZNF644, NDC1, DENND11, MFSD8, GLS, IGDCC4, SMG1, ZFP36L1, PXT1, NBEAL2, ZNF292, RHOBTB3, AP3M1, KLHL5, CD80, TPP2, LIN52, TAF5L,
NIPA1, TPD52, WDR48, NAA30, DUSP2, ZFHX2, GNG5, SLC75A1, FAR1, GARS1, GATM, MACC1, TOPBP1, DUSP22, RNF111
